MNXR184867: reaction in the MetaNetX namespace

Reaction: 2 H(+) (MNXM1) + AMP (MNXM728294) + 5-Prime-Phosphate-Terminated-RNA-DNAs (MNXM744294) = A-5-prime-PP-5-prime-RNA-DNA (MNXM744347) + H2O (WATER)
Mass and charge balanced.
Compounds:
- H(+) (MNXM1; mnx:PROTON), H, charge 1, SMILES [H+]
- AMP (MNXM728294; chebi:456215), C10H12N5O7P, charge -2, SMILES NC1=NC=NC2=C1N=CN2[C@@H]1O[C@H](COP(=O)([O-])[O-])[C@@H](O)[C@H]1O
- 5-Prime-Phosphate-Terminated-RNA-DNAs (MNXM744294; seedM:cpd36782), C10H14O15P3*3, charge -4, SMILES [*]OP(=O)([O-])O[C@H]1C[C@H]([*])O[C@@H]1COP(=O)([O-])O[C@H]1[C@@H](O)[C@H]([*])O[C@@H]1COP(=O)([O-])[O-]
- A-5-prime-PP-5-prime-RNA-DNA (MNXM744347; seedM:cpd37072), C20H26N5O21P4*3, charge -4, SMILES [*]OP(=O)([O-])O[C@H]1C[C@H]([*])O[C@@H]1COP(=O)([O-])O[C@H]1[C@@H](O)[C@H]([*])O[C@@H]1COP(=O)([O-])OP(=O)([O-])OC[C@H]1O[C@@H](N2C=NC3=C(N)N=CN=C32)[C@H](O)[C@@H]1O
- H2O (WATER; mnx:WATER), H2O, charge 0, SMILES [H]O[H]
EC numbers: 3.1.11.7 (Transferred entry: 3.6.1.71)

The same reaction in each source database:
- ModelSEED rxn42923: H2O + A-5-prime-PP-5-prime-RNA-DNA = AMP + 2 H+ + 5-Prime-Phosphate-Terminated-RNA-DNAs
